HCFC2: pathway-derived functional interactions
Reactome functional interaction network. Organism: Homo sapiens.

HCFC2 is acted on by [expression control] EBF1, USF1.
HCFC2 is functionally linked, without direction, to [same complex, shared input] ASH2L, DPY30, KMT2A, MEN1, RBBP5, WDR5.